Ahr Signal Transduction Pathway
Source: PathBank, through Pathway Commons. Organism: Homo sapiens.
The pairs below are inferred automatically from reactions and complexes. Any citations are for those, not for the pair itself.

Relations between its molecules:
- 2,3,7,8-tetrachlorodibenzodioxine affects AHR [PMID 1313025, 1314949, 1322109, 2153679, 2157617, 6279396 and 345 more]; ARNT [PMID 8397410, 8524325, 8917696, 9056263, 9783729, 9787404 and 52 more]; HSP90AA1 [PMID 15034205, 16039398, 17942748, 18061397, 32109520, 33387578 and 1 more].
- Found in complexes with one another: AHR, ARNT [PMID 17392787].
- Found in complexes with one another: AHR, HSP90AA1.

Genes (3): AHR, ARNT, HSP90AA1
Small molecules (1): 2,3,7,8-tetrachlorodibenzodioxine